Brain Neoplasms
Organism: Homo sapiens
Source: DisGeNet, disease

Members (39):
1. ALK, AMOT, BRAF, CCND1, CDK4, CDKN2A, CTNNB1, CYP2C9, DAPK1, DLL1, DTX2, EGFR, EML4, FJX1, HES5, HRAS, IDH1, IL2, IQGAP1, IQGAP2, ITGB2, MGMT, NRARP, PCNA, PON1, PTCH1, PTEN, RELA, S100B, SIRT1, SMO, SOD2, SOX2, SPP1, TGFBR2, TGM2, TP53, VEGFA, YAP1